Pathway: isopentenyl diphosphate biosynthesis via DXP pathway
Organism: Nitratiruptor sp. (strain SB155-2)

Class: Isoprenoid biosynthesis

Sub-pathway: isopentenyl diphosphate from 1-deoxy-D-xylulose 5-phosphate
Step 2 of 6: Bifunctional enzyme IspD/IspF, gene ispDF (NIS_0595), UniProt A6Q2K0, EC 2.7.7.60, 4.6.1.12
  2-C-methyl-D-erythritol 4-phosphate + CTP + H(+) = 4-CDP-2-C-methyl-D-erythritol + diphosphate [RHEA:13429]
  4-CDP-2-C-methyl-D-erythritol 2-phosphate = 2-C-methyl-D-erythritol 2,4-cyclic diphosphate + CMP [RHEA:23864]
  Cofactors: a divalent metal cation
  Function: Bifunctional enzyme that catalyzes the formation of 4-diphosphocytidyl-2-C-methyl-D-erythritol from CTP and 2-C-methyl-D-erythritol 4-phosphate (MEP) (IspD), and catalyzes the conversion of 4-diphosphocytidyl-2-C-methyl-D-erythritol 2-phosphate (CDP-ME2P) to 2-C-methyl-D-erythritol 2,4-cyclodiphosphate (ME-CPP) with a corresponding release of cytidine 5-monophosphate (CMP) (IspF).
  Evidence for the pathway: by sequence model
Step 4 of 6: Bifunctional enzyme IspD/IspF, gene ispDF (NIS_0595), UniProt A6Q2K0, EC 2.7.7.60, 4.6.1.12
  2-C-methyl-D-erythritol 4-phosphate + CTP + H(+) = 4-CDP-2-C-methyl-D-erythritol + diphosphate [RHEA:13429]
  4-CDP-2-C-methyl-D-erythritol 2-phosphate = 2-C-methyl-D-erythritol 2,4-cyclic diphosphate + CMP [RHEA:23864]
  Cofactors: a divalent metal cation
  Evidence for the pathway: by sequence model
Step 5 of 6: 4-hydroxy-3-methylbut-2-en-1-yl diphosphate synthase (flavodoxin), gene ispG (NIS_0337), UniProt A6Q1U2, EC 1.17.7.3
  (2E)-4-hydroxy-3-methylbut-2-enyl diphosphate + oxidized [flavodoxin] + H2O + 2 H(+) = 2-C-methyl-D-erythritol 2,4-cyclic diphosphate + reduced [flavodoxin] [RHEA:43604]
  Cofactors: [4Fe-4S] cluster
  Evidence for the pathway: by sequence model
Step 6 of 6: 4-hydroxy-3-methylbut-2-enyl diphosphate reductase, gene ispH (NIS_0662), UniProt A6Q2R7, EC 1.17.7.4
  isopentenyl diphosphate + 2 oxidized [2Fe-2S]-[ferredoxin] + H2O = (2E)-4-hydroxy-3-methylbut-2-enyl diphosphate + 2 reduced [2Fe-2S]-[ferredoxin] + 2 H(+) [RHEA:24488]
  dimethylallyl diphosphate + 2 oxidized [2Fe-2S]-[ferredoxin] + H2O = (2E)-4-hydroxy-3-methylbut-2-enyl diphosphate + 2 reduced [2Fe-2S]-[ferredoxin] + 2 H(+) [RHEA:24825]
  Cofactors: [4Fe-4S] cluster
  Function: Catalyzes the conversion of 1-hydroxy-2-methyl-2-(E)-butenyl 4-diphosphate (HMBPP) into a mixture of isopentenyl diphosphate (IPP) and dimethylallyl diphosphate (DMAPP). Acts in the terminal step of the DOXP/MEP pathway for isoprenoid precursor biosynthesis.
  Evidence for the pathway: by sequence model
